mmu-miR-568
Mus musculus, miRTarBase

Content: experimentally tested microRNA to target interactions; genes are those of the organism named

Weak evidence from HITS-CLIP, PMID 21258322 (3):
- Asxl2 (ASXL transcriptional regulator 2)
- Psd2 (pleckstrin and Sec7 domain containing 2)
- Ttbk2 (tau tubulin kinase 2)

Weak evidence from HITS-CLIP, PMID 23142080 (1):
B2m

Weak evidence from HITS-CLIP, PMID 25083871 (19):
- Pax3 (paired box 3)
- Phc3 (polyhomeotic 3)
- Zfp11 (zinc finger protein 11)
- Ndufaf4 (NADH:ubiquinone oxidoreductase complex assembly factor 4)
- Iws1 (IWS1, SUPT6 interacting protein)
- Slc12a2 (solute carrier family 12, member 2)
- Pten (phosphatase and tensin homolog)
- Klhl24 (kelch-like 24)
- Dmtn (dematin actin binding protein)
- Tshz3 (teashirt zinc finger family member 3)
- Etv3 (ets variant 3)
- Frmpd4 (FERM and PDZ domain containing 4)
- Dcaf10 (DDB1 and CUL4 associated factor 10)
- D630023F18Rik (RIKEN cDNA D630023F18 gene)
- Trim2 (tripartite motif-containing 2)
- Cirsr (corepressor of RBPJ and splicing regulator)
- Nufip2 (nuclear FMR1 interacting protein 2)
- Rbbp9 (retinoblastoma binding protein 9, serine hydrolase)
- Zfp322a (zinc finger protein 322A)
